ORAI3 (Homo sapiens): relations recorded in Comparative Toxicogenomics Database
Pathway Commons computed the links between genes from records about chemicals. Many just mean that two genes share a chemical or a treatment in the cited papers.

ORAI3 has its expression controlled by NOG [PMID 27188386].
ORAI3 is affected by (S)-colchicine [PMID 24211769]; 17beta-estradiol [PMID 22217510, 31614463]; N(alpha)-methyl-L-tryptophan [PMID 31054353]; Rosiglitazone [PMID 25596134]; acrylamide [PMID 28959563, 32763439]; adenine [PMID 24211769]; aflatoxin B1 [PMID 21632981, 21641981, 27153756]; all-trans-retinoic acid [PMID 33167477]; atrazine [PMID 22378314]; benzo[a]pyrene [PMID 21632981]; butanal [PMID 26079696]; cadmium dichloride [PMID 25596134]; chloroacetaldehyde [PMID 25596134]; cisplatin [PMID 24211769, 27392435]; clodronic acid [PMID 25596134]; copper(II) sulfate [PMID 19549813]; cyclosporin A [PMID 20106945, 25562108, 25596134]; diazinon [PMID 22964155]; dibutyl phthalate [PMID 36375677]; dioxygen [PMID 25596134]; dorsomorphin [PMID 27188386]; ethyl methanesulfonate [PMID 23649840, 24211769]; fenofibrate [PMID 25596134]; formaldehyde [PMID 23649840]; hydrogen peroxide [PMID 20044591].
ORAI3 is affected by lead(0) [PMID 28903495]; methyl methanesulfonate [PMID 23649840]; methylarsonous acid [PMID 23487506]; mitomycin C [PMID 24211769]; niclosamide [PMID 36318118]; norethisterone acetate [PMID 22217510]; perfluorononanoic acid [PMID 32588087]; phenobarbital [PMID 19159669]; silicon dioxide [PMID 25895662]; sodium arsenite [PMID 34032870]; sunitinib [PMID 31533062]; trichostatin A [PMID 24935251]; valproic acid [PMID 23179753, 25979313, 26272509, 27188386, 29154799].